Type: synthetic organic

Targets:
1. MT1 receptor [MTNR1A] (agonist, full agonist; pKi 10.2-11.0; human; PMID 12764576, 2991499)
2. MT2 receptor [MTNR1B] (agonist, full agonist; pKi 9.7-10.3; human; PMID 12764576, 9089668, 9618428, 2991499)

Ligand: 2-iodo-melatonin